Organism: Homo sapiens
Source: LOCATE, location

Members (22):
1. ABCB6, ACSL1, ACSL3, ACSL4, ACSL5, ACSL6, AKAP1, ATP1A1, BAD, BCL2, CPT1B, CPT1C, HK2, MAOB, MFN1, MGST1, MTX1, MTX2, TOMM22, TOMM34, TOMM70, TSPO

Category: mitochondrial outer membrane